A lipid-related gene of Rattus norvegicus (LIPID MAPS Proteome Database).

Summary: mediates all-trans-retinoic acid induction of mitogen-activated protein kinase phosphatase 1 (MKP-1); contributes to regulation of oxidative stress-induced anti-apoptosis [RGD, Feb 2006]
Similarity: Belongs to the nuclear hormone receptor family
Similarity: Contains nuclear receptor DNA-binding domain
KEGG pathways: Acute myeloid leukemia; Pathways in cancer; Transcriptional misregulation in cancer
Reactome pathways: Gene Expression; Generic Transcription Pathway; Nuclear Receptor transcription pathway
GO function: chromatin DNA binding (IEA); drug binding (IDA); mRNA 5'-UTR binding (IDA); phosphatidylinositol 3-kinase regulator activity (IMP); retinoic acid binding (IEA); retinoic acid receptor activity (IDA); retinoic acid-responsive element binding (IEA); RNA polymerase II regulatory region sequence-specific DNA binding (IEA); steroid hormone receptor activity (IEA); transcription coactivator activity (IEA); transcription corepressor activity (IEA); transcription factor binding (IPI); translation repressor activity, nucleic acid binding (IDA); zinc ion binding (IEA)
GO process: apoptotic cell clearance (IEA); cellular response to estrogen stimulus (IEA); cellular response to lipopolysaccharide (IEA); cellular response to retinoic acid (IEA); chondroblast differentiation (IEA); embryonic camera-type eye development (IEA); face development (IEA); female pregnancy (IEP); germ cell development (IEA); glandular epithelial cell development (IEA); growth plate cartilage development (IEA); hippocampus development (IEP); intracellular estrogen receptor signaling pathway (IEA); limb development (IEA); liver development (IEP); male gonad development (IDA); multicellular organism growth (IEA); negative regulation of apoptotic process (IEA); negative regulation of cartilage development (IEA); negative regulation of cell proliferation (IDA); negative regulation of granulocyte differentiation (IEA); negative regulation of interferon-gamma production (IEA); negative regulation of transcription from RNA polymerase II promoter (IEA); negative regulation of translation (IDA); negative regulation of translational initiation (IEA); negative regulation of tumor necrosis factor production (IEA); neural tube closure (IEA); outflow tract septum morphogenesis (IEA); positive regulation of binding (IEA); positive regulation of cell cycle (IEA); positive regulation of cell proliferation (IEA); positive regulation of ERK1 and ERK2 cascade (IMP); positive regulation of interleukin-13 production (IEA); positive regulation of interleukin-4 production (IEA); positive regulation of interleukin-5 production (IEA); positive regulation of neuron differentiation (IDA); positive regulation of phosphatidylinositol 3-kinase signaling (IMP); positive regulation of protein kinase B signaling (IMP); positive regulation of T-helper 2 cell differentiation (IEA); positive regulation of transcription from RNA polymerase II promoter (IEA); prostate gland development (IEP); protein phosphorylation (IEA); regulation of apoptotic process (IDA); regulation of myelination (IDA); regulation of phosphatidylinositol 3-kinase activity (IMP); regulation of synaptic plasticity (IDA); response to cytokine (IEP); response to estradiol (IEP); response to ethanol (IDA); response to vitamin A (IEP); retinoic acid receptor signaling pathway (IDA); Sertoli cell fate commitment (IEA); spermatogenesis (IEA); trachea cartilage development (IEA); ureteric bud development (IEA); ventricular cardiac muscle cell differentiation (IEA)
GO component: cytoplasm (IDA); dendrite (IDA); neuronal cell body (IEA); neuron projection (IDA); nuclear chromatin (IEA); nucleus (IDA); perinuclear region of cytoplasm (IDA)
Domains: Nuclear hormone receptor, ligand-binding; Nuclear hormone receptor, ligand-binding, core; Retinoic acid receptor; Steroid hormone receptor; Zinc finger, NHR/GATA-type; Zinc finger, nuclear hormone receptor-type

This is Rara, retinoic acid receptor, alpha (Rattus norvegicus).